Tetrachlorobenzene degradation pathway (EAWAG Biocatalysis/Biodegradation Database)

1,2,3,4-Tetrachlorobenzene is a highly recalcitrant pollutant used as a component of dielectric fluids and in organic synthesis. Pseudomonas chlororaphis RW71 mineralizes 1,2,3,4-Tetrachlorobenzene as a sole source of carbon and energy, thereby releasing stoichiometric amounts of chloride (Potrawfke et al., 1998).
Organisms known to start this pathway: Pseudomonas chlororaphis RW71.

Reactions in order from the starting compound:
1. chlorobenzene dioxygenase (EC 1.14.12.-): 1,2,3,4-Tetrachlorobenzene + O2 + NAD(P)H + H+ => cis-Chlorobenzene dihydrodiol + NAD(P)+; rule bt0367: vic-unsubstituted Aromatic to vic-Dihydrodihydroxyaromatic; reference: Werlen C, Kohler HP, van der Meer JR. J Biol Chem (1996) 271(8): 4009-16.
2. cis-chlorobenzene dihydrodiol dehydrogenase (EC 1.3.1.-): cis-Chlorobenzene dihydrodiol + NAD(P)+ => Tetrachlorocatechol + NAD(P)H + H+; rule bt0255: vic-Dihydrodihydroxyaromatic to vic-Dihydroxyaromatic; reference: Raschke H, Fleischmann T, Van Der Meer JR, Kohler HP. Appl Environ Microbiol (1999) 65(12): 5242-6.
3. catechol 1,2-dioxygenase (EC 1.13.11.1): Tetrachlorocatechol + O2 => Tetrachloro-cis,cis-muconate; rule bt0254: vic-Dihydroxyaromatic to intradiol ring cleavage; reference: Potrawfke T, Armengaud J, Wittich RM. J Bacteriol (2001) 183(3): 997-1011.
4. chloromuconate cycloisomerase (EC 5.5.1.7): Tetrachloro-cis,cis-muconate => 2,3,5-Trichlorodienelactone + Cl-; rule bt0206: 3-Halo-cis,cis-muconate derivative to cis-4-Carboxymethylenebut-2-en-4-olide derivative; reference: Hammer A, Hildenbrand T, Hoier H, Ngai KL, Schlomann M, Stezowski JJ. J Mol Biol (1993) 232(1): 305-7.
5. dienelactone hydrolase (EC 3.1.1.45): 2,3,5-Trichlorodienelactone + H2O => 2,3,5-Trichloromaleylacetic acid; rule bt0313: Dienelactone derivative to Maleylacetate derivative; reference: Ngai KL, Schlomann M, Knackmuss HJ, Ornston LN. J Bacteriol (1987) 169(2): 699-703.
6. maleylacetate reductase (EC 1.3.1.32): 2,3,5-Trichloromaleylacetic acid + H+ + 2NAD(P)H => 2,4-Dichloro-3-oxoadipate + Cl- + 2NAD(P)+; rule bt0149: 2-Halomaleylacetate to 3-Oxoadipate derivative; reference: Tompkins FC Jr, Goldsmith RL. Am Ind Hyg Assoc J (1977) 38(8): 371-7.
7. no enzyme named: 2,4-Dichloro-3-oxoadipate => Carbon Dioxide; reference: Potrawfke T, Timmis KN, Wittich RM. Appl Environ Microbiol (1998) 64(10): 3798-806.

Text map:
                        1,2,3,4-Tetrachlorobenzene
                       Pseudomonas chlororaphis RW71
                                    |
                                    |
                                    | chlorobenzene
                                    | dioxygenase
                                    |
                                    v
                      cis-Chlorobenzene dihydrodiol
                                    |
                                    |
                                    | cis-chlorobenzene
                                    | dehydrodiol dehydrogenase
                                    |
                                    v
                           Tetrachlorocatechol
                                    |
                                    |
                                    | catechol
                                    | 1,2-dioxygenase
                                    |
                                    v
                     Tetrachloro-cis,cis-muconic acid
                                    |
                                    |
                                    | chloromuconate
                                    | cycloisomerase
                                    |
                                    v
                       2,3,5-Trichlorodienelactone
                                    |
                                    |
                                    | dienelactone
                                    | hydrolase
                                    |
                                    v
                     2,3,5-Trichloromaleylacetic acid
                                    |
                                    |
                                    | maleylacetate
                                    | reductase
                                    |
                                    v
                        2,4-Dichloro-3-oxoadipate
                                    |
                                    |
                                    v A
                                    |
                                    |
                                    v
                             Carbon dioxide
                                    |
                                    |
                                    |
                                    |
                                    |
                                    v
                           C1 Metabolic Cycle